1-aminopyrene
Drosophila melanogaster, Comparative Toxicogenomics Database, MeSH C004482

Interactions in context:
- [MEI-9 co-treated with MEI-41] affects the susceptibility to 1-aminopyrene (PMID 7694108)
